cAMP-dependent protein kinase type I-alpha regulatory subunit (gene PRKAR1A, UniProt P10644, HMDBP02560, locus 17q23-q24); also called TSE1, Tissue-specific extinguisher 1

Organism: Homo sapiens
General function: Involved in cAMP-dependent protein kinase regulator activity
Domains: cNMP_binding (PF00027), RIIa (PF02197)

Pathways
Acebutolol Action Pathway (SMP00296); Alprenolol Action Pathway (SMP00297); Amiodarone Action Pathway (SMP00665); Amlodipine Action Pathway (SMP00376); Arbutamine Action Pathway (SMP00664); Atenolol Action Pathway (SMP00298); Betaxolol Action Pathway (SMP00299); Bevantolol Action Pathway (SMP00668); Bisoprolol Action Pathway (SMP00300); Bopindolol Action Pathway (SMP00657); Bupranolol Action Pathway (SMP00670); Carteolol Action Pathway (SMP00658); Carvedilol Action Pathway (SMP00367); Diltiazem Action Pathway (SMP00359); Disopyramide Action Pathway (SMP00325); Dobutamine Action Pathway (SMP00662); Epinephrine Action Pathway (SMP00661); Esmolol Action Pathway (SMP00301); Felodipine Action Pathway (SMP00377); Flecainide Action Pathway (SMP00331); Fosphenytoin (Antiarrhythmic) Action Pathway (SMP00326); Ibutilide Action Pathway (SMP00332); Isoprenaline Action Pathway (SMP00663); Isradipine Action Pathway (SMP00378); Labetalol Action Pathway (SMP00368); Levobunolol Action Pathway (SMP00666); Lidocaine (Antiarrhythmic) Action Pathway (SMP00328); Metipranolol Action Pathway (SMP00667); Metoprolol Action Pathway (SMP00302); Mexiletine Action Pathway (SMP00329); Muscle/Heart Contraction (SMP00588); Nadolol Action Pathway (SMP00303); Nebivolol Action Pathway (SMP00366); Nifedipine Action Pathway (SMP00379); Nimodipine Action Pathway (SMP00380); Nisoldipine Action Pathway (SMP00381); Nitrendipine Action Pathway (SMP00382); Oxprenolol Action Pathway (SMP00304); Penbutolol Action Pathway (SMP00305); Phenytoin (Antiarrhythmic) Action Pathway (SMP00327); Pindolol Action Pathway (SMP00306); Practolol Action Pathway (SMP00669); Procainamide (Antiarrhythmic) Action Pathway (SMP00324); Propranolol Action Pathway (SMP00307); Quinidine Action Pathway (SMP00323); Sotalol Action Pathway (SMP00660); Timolol Action Pathway (SMP00659); Tocainide Action Pathway (SMP00330); Verapamil Action Pathway (SMP00375)

Associated metabolites
Cyclic AMP (PMID 17139284, 17016423, 10592235)

Gene Ontology
Component: protein complex; macromolecular complex; camp-dependent protein kinase complex
Function: protein kinase regulator activity; enzyme regulator activity; camp-dependent protein kinase regulator activity; kinase regulator activity
Process: signal transduction; regulation of cellular protein metabolic process; regulation of protein modification process; regulation of protein amino acid phosphorylation; regulation of cellular process; regulation of metabolic process; regulation of biological process; biological regulation; regulation of cellular metabolic process

References
PMID 15489334, PMID 18669648, PMID 19690332, PMID 18691976, PMID 19369195, PMID 17081983, PMID 18187866, PMID 19413330, PMID 17287340, PMID 12665801, PMID 18318008, PMID 19007248, PMID 19367720, PMID 3426618, PMID 2310396, PMID 1889088, PMID 8977401, PMID 12213893, PMID 15655353, PMID 15371594, PMID 18241045